Protein: TRDMT1 (tRNA aspartic acid methyltransferase 1)
Organism: Homo sapiens
Source: PhosphoSitePlus regulatory sites
Protein type: Amino Acid Metabolism - cysteine and methionine; EC 2.1.1.204; METHYLTRANSFERASE; Methyltransferase; Methyltransferase, tRNA
UniProt: O14717

Modified sites with a known effect (1):
- K251 ubiquitylation: QDSDLSVkMLKDFLE | process: DNA repair, inhibited | note: role in removing TRDMT1 from DNA damage sites after completion of repair | PMID 33778494
